# Glycerol-3-phosphate dehydrogenase [NAD+], cytoplasmic (gene GPD1, UniProt Q5EA88, BMDBP00931) (part 16 of 47)

Organism: Bos taurus

## Pathways
Cardiolipin Biosynthesis CL(22:6(4Z,7Z,10Z,13Z,16Z,19Z)/18:1(9Z)/22:6(4Z,7Z,10Z,13Z,16Z,19Z)/22:6(4Z,7Z,10Z,13Z,16Z,19Z)) (SMP0080392); Cardiolipin Biosynthesis CL(22:6(4Z,7Z,10Z,13Z,16Z,19Z)/18:2(9Z,12Z)/18:1(11Z)/16:1(9Z)) (SMP0080393); Cardiolipin Biosynthesis CL(22:6(4Z,7Z,10Z,13Z,16Z,19Z)/18:2(9Z,12Z)/18:1(11Z)/18:1(11Z)) (SMP0080394); Cardiolipin Biosynthesis CL(22:6(4Z,7Z,10Z,13Z,16Z,19Z)/18:2(9Z,12Z)/18:1(11Z)/18:1(9Z)) (SMP0080395); Cardiolipin Biosynthesis CL(22:6(4Z,7Z,10Z,13Z,16Z,19Z)/18:2(9Z,12Z)/18:1(9Z)/16:1(9Z)) (SMP0080396); Cardiolipin Biosynthesis CL(22:6(4Z,7Z,10Z,13Z,16Z,19Z)/18:2(9Z,12Z)/18:1(9Z)/18:1(11Z)) (SMP0080397); Cardiolipin Biosynthesis CL(22:6(4Z,7Z,10Z,13Z,16Z,19Z)/18:2(9Z,12Z)/18:1(9Z)/18:1(9Z)) (SMP0080398); Cardiolipin Biosynthesis CL(22:6(4Z,7Z,10Z,13Z,16Z,19Z)/18:2(9Z,12Z)/18:2(9Z,12Z)/16:1(9Z)) (SMP0080399); Cardiolipin Biosynthesis CL(22:6(4Z,7Z,10Z,13Z,16Z,19Z)/18:2(9Z,12Z)/18:2(9Z,12Z)/18:1(11Z)) (SMP0080400); Cardiolipin Biosynthesis CL(22:6(4Z,7Z,10Z,13Z,16Z,19Z)/18:2(9Z,12Z)/18:2(9Z,12Z)/18:1(9Z)) (SMP0080401); Cardiolipin Biosynthesis CL(22:6(4Z,7Z,10Z,13Z,16Z,19Z)/18:2(9Z,12Z)/18:2(9Z,12Z)/18:2(9Z,12Z)) (SMP0080402); Cardiolipin Biosynthesis CL(22:6(4Z,7Z,10Z,13Z,16Z,19Z)/18:2(9Z,12Z)/22:6(4Z,7Z,10Z,13Z,16Z,19Z)/18:2(9Z,12Z)) (SMP0080403); Cardiolipin Biosynthesis CL(22:6(4Z,7Z,10Z,13Z,16Z,19Z)/18:2(9Z,12Z)/22:6(4Z,7Z,10Z,13Z,16Z,19Z)/20:4(5Z,8Z,11Z,14Z)) (SMP0080404); Cardiolipin Biosynthesis CL(22:6(4Z,7Z,10Z,13Z,16Z,19Z)/18:2(9Z,12Z)/22:6(4Z,7Z,10Z,13Z,16Z,19Z)/22:5(4Z,7Z,10Z,13Z,16Z)) (SMP0080405); Cardiolipin Biosynthesis CL(22:6(4Z,7Z,10Z,13Z,16Z,19Z)/18:2(9Z,12Z)/22:6(4Z,7Z,10Z,13Z,16Z,19Z)/22:5(7Z,10Z,13Z,16Z,19Z)) (SMP0080406); Cardiolipin Biosynthesis CL(22:6(4Z,7Z,10Z,13Z,16Z,19Z)/18:2(9Z,12Z)/22:6(4Z,7Z,10Z,13Z,16Z,19Z)/22:6(4Z,7Z,10Z,13Z,16Z,19Z)) (SMP0080407); Cardiolipin Biosynthesis CL(22:6(4Z,7Z,10Z,13Z,16Z,19Z)/20:2(11Z,14Z)/18:2(9Z,12Z)/18:2(9Z,12Z)) (SMP0080408); Cardiolipin Biosynthesis CL(22:6(4Z,7Z,10Z,13Z,16Z,19Z)/20:3(5Z,8Z,11Z)/18:2(9Z,12Z)/18:1(11Z)) (SMP0080409); Cardiolipin Biosynthesis CL(22:6(4Z,7Z,10Z,13Z,16Z,19Z)/20:3(5Z,8Z,11Z)/18:2(9Z,12Z)/18:1(9Z)) (SMP0080410); Cardiolipin Biosynthesis CL(22:6(4Z,7Z,10Z,13Z,16Z,19Z)/20:3(5Z,8Z,11Z)/18:2(9Z,12Z)/18:2(9Z,12Z)) (SMP0080411); Cardiolipin Biosynthesis CL(22:6(4Z,7Z,10Z,13Z,16Z,19Z)/20:3(8Z,11Z,14Z)/18:2(9Z,12Z)/18:1(11Z)) (SMP0080412); Cardiolipin Biosynthesis CL(22:6(4Z,7Z,10Z,13Z,16Z,19Z)/20:3(8Z,11Z,14Z)/18:2(9Z,12Z)/18:1(9Z)) (SMP0080413); Cardiolipin Biosynthesis CL(22:6(4Z,7Z,10Z,13Z,16Z,19Z)/20:3(8Z,11Z,14Z)/18:2(9Z,12Z)/18:2(9Z,12Z)) (SMP0080414); Cardiolipin Biosynthesis CL(22:6(4Z,7Z,10Z,13Z,16Z,19Z)/20:4(5Z,8Z,11Z,14Z)/18:3(6Z,9Z,12Z)/18:2(9Z,12Z)) (SMP0080415); Cardiolipin Biosynthesis CL(22:6(4Z,7Z,10Z,13Z,16Z,19Z)/20:4(5Z,8Z,11Z,14Z)/18:3(9Z,12Z,15Z)/18:2(9Z,12Z)) (SMP0080416); Cardiolipin Biosynthesis CL(22:6(4Z,7Z,10Z,13Z,16Z,19Z)/20:4(5Z,8Z,11Z,14Z)/22:6(4Z,7Z,10Z,13Z,16Z,19Z)/20:4(5Z,8Z,11Z,14Z)) (SMP0080417); Cardiolipin Biosynthesis CL(22:6(4Z,7Z,10Z,13Z,16Z,19Z)/20:4(5Z,8Z,11Z,14Z)/22:6(4Z,7Z,10Z,13Z,16Z,19Z)/22:5(4Z,7Z,10Z,13Z,16Z)) (SMP0080418); Cardiolipin Biosynthesis CL(22:6(4Z,7Z,10Z,13Z,16Z,19Z)/20:4(5Z,8Z,11Z,14Z)/22:6(4Z,7Z,10Z,13Z,16Z,19Z)/22:5(7Z,10Z,13Z,16Z,19Z)) (SMP0080419); Cardiolipin Biosynthesis CL(22:6(4Z,7Z,10Z,13Z,16Z,19Z)/20:4(5Z,8Z,11Z,14Z)/22:6(4Z,7Z,10Z,13Z,16Z,19Z)/22:6(4Z,7Z,10Z,13Z,16Z,19Z)) (SMP0080420); Cardiolipin Biosynthesis CL(22:6(4Z,7Z,10Z,13Z,16Z,19Z)/20:4(8Z,11Z,14Z,17Z)/18:3(6Z,9Z,12Z)/18:2(9Z,12Z)) (SMP0080421); Cardiolipin Biosynthesis CL(22:6(4Z,7Z,10Z,13Z,16Z,19Z)/20:4(8Z,11Z,14Z,17Z)/18:3(9Z,12Z,15Z)/18:2(9Z,12Z)) (SMP0080422); Cardiolipin Biosynthesis CL(22:6(4Z,7Z,10Z,13Z,16Z,19Z)/22:5(4Z,7Z,10Z,13Z,16Z)/22:6(4Z,7Z,10Z,13Z,16Z,19Z)/22:5(4Z,7Z,10Z,13Z,16Z)) (SMP0080423); Cardiolipin Biosynthesis CL(22:6(4Z,7Z,10Z,13Z,16Z,19Z)/22:5(4Z,7Z,10Z,13Z,16Z)/22:6(4Z,7Z,10Z,13Z,16Z,19Z)/22:5(7Z,10Z,13Z,16Z,19Z)) (SMP0080424); Cardiolipin Biosynthesis CL(22:6(4Z,7Z,10Z,13Z,16Z,19Z)/22:5(4Z,7Z,10Z,13Z,16Z)/22:6(4Z,7Z,10Z,13Z,16Z,19Z)/22:6(4Z,7Z,10Z,13Z,16Z,19Z)) (SMP0080425); Cardiolipin Biosynthesis CL(22:6(4Z,7Z,10Z,13Z,16Z,19Z)/22:5(7Z,10Z,13Z,16Z,19Z)/22:6(4Z,7Z,10Z,13Z,16Z,19Z)/22:5(7Z,10Z,13Z,16Z,19Z)) (SMP0080426); Cardiolipin Biosynthesis CL(22:6(4Z,7Z,10Z,13Z,16Z,19Z)/22:5(7Z,10Z,13Z,16Z,19Z)/22:6(4Z,7Z,10Z,13Z,16Z,19Z)/22:6(4Z,7Z,10Z,13Z,16Z,19Z)) (SMP0080427); Cardiolipin Biosynthesis CL(22:6(4Z,7Z,10Z,13Z,16Z,19Z)/22:6(4Z,7Z,10Z,13Z,16Z,19Z)/18:2(9Z,12Z)/18:2(9Z,12Z)) (SMP0080428); Cardiolipin Biosynthesis CL(22:6(4Z,7Z,10Z,13Z,16Z,19Z)/22:6(4Z,7Z,10Z,13Z,16Z,19Z)/22:6(4Z,7Z,10Z,13Z,16Z,19Z)/22:6(4Z,7Z,10Z,13Z,16Z,19Z)) (SMP0080429); De Novo Triacylglycerol Biosynthesis (SMP0071338); De Novo Triacylglycerol Biosynthesis TG(10:0/10:0/10:0) (SMP0108241); De Novo Triacylglycerol Biosynthesis TG(10:0/10:0/12:0) (SMP0108483); De Novo Triacylglycerol Biosynthesis TG(10:0/10:0/13:0) (SMP0108481); De Novo Triacylglycerol Biosynthesis TG(10:0/10:0/14:0) (SMP0108477); De Novo Triacylglycerol Biosynthesis TG(10:0/10:0/15:0) (SMP0108517); De Novo Triacylglycerol Biosynthesis TG(10:0/10:0/16:0) (SMP0108480); De Novo Triacylglycerol Biosynthesis TG(10:0/10:0/17:0) (SMP0108472); De Novo Triacylglycerol Biosynthesis TG(10:0/10:0/18:0) (SMP0108485); De Novo Triacylglycerol Biosynthesis TG(10:0/10:0/19:0) (SMP0108526); De Novo Triacylglycerol Biosynthesis TG(10:0/10:0/8:0) (SMP0108478); De Novo Triacylglycerol Biosynthesis TG(10:0/10:0/a-13:0) (SMP0108541); De Novo Triacylglycerol Biosynthesis TG(10:0/10:0/a-15:0) (SMP0108542); De Novo Triacylglycerol Biosynthesis TG(10:0/10:0/a-17:0) (SMP0108543); De Novo Triacylglycerol Biosynthesis TG(10:0/10:0/a-21:0) (SMP0108544); De Novo Triacylglycerol Biosynthesis TG(10:0/10:0/a-25:0) (SMP0108545); De Novo Triacylglycerol Biosynthesis TG(10:0/10:0/i-12:0) (SMP0108546); De Novo Triacylglycerol Biosynthesis TG(10:0/10:0/i-13:0) (SMP0108547); De Novo Triacylglycerol Biosynthesis TG(10:0/10:0/i-14:0) (SMP0108548); De Novo Triacylglycerol Biosynthesis TG(10:0/10:0/i-15:0) (SMP0108549); De Novo Triacylglycerol Biosynthesis TG(10:0/10:0/i-16:0) (SMP0108550); De Novo Triacylglycerol Biosynthesis TG(10:0/10:0/i-17:0) (SMP0108551); De Novo Triacylglycerol Biosynthesis TG(10:0/10:0/i-18:0) (SMP0108552); De Novo Triacylglycerol Biosynthesis TG(10:0/10:0/i-19:0) (SMP0108553); De Novo Triacylglycerol Biosynthesis TG(10:0/10:0/i-20:0) (SMP0108554); De Novo Triacylglycerol Biosynthesis TG(10:0/10:0/i-21:0) (SMP0108555); De Novo Triacylglycerol Biosynthesis TG(10:0/10:0/i-22:0) (SMP0108556); De Novo Triacylglycerol Biosynthesis TG(10:0/10:0/i-24:0) (SMP0108557); De Novo Triacylglycerol Biosynthesis TG(10:0/12:0/12:0) (SMP0108470); De Novo Triacylglycerol Biosynthesis TG(10:0/12:0/13:0) (SMP0108512); De Novo Triacylglycerol Biosynthesis TG(10:0/12:0/14:0) (SMP0108445); De Novo Triacylglycerol Biosynthesis TG(10:0/12:0/15:0) (SMP0108471); De Novo Triacylglycerol Biosynthesis TG(10:0/12:0/a-13:0) (SMP0108558); De Novo Triacylglycerol Biosynthesis TG(10:0/12:0/a-15:0) (SMP0108559); De Novo Triacylglycerol Biosynthesis TG(10:0/12:0/a-17:0) (SMP0108560); De Novo Triacylglycerol Biosynthesis TG(10:0/12:0/a-21:0) (SMP0108561); De Novo Triacylglycerol Biosynthesis TG(10:0/12:0/a-25:0) (SMP0108562); De Novo Triacylglycerol Biosynthesis TG(10:0/12:0/i-12:0) (SMP0108563); De Novo Triacylglycerol Biosynthesis TG(10:0/12:0/i-13:0) (SMP0108564); De Novo Triacylglycerol Biosynthesis TG(10:0/12:0/i-14:0) (SMP0108565); De Novo Triacylglycerol Biosynthesis TG(10:0/12:0/i-15:0) (SMP0108566); De Novo Triacylglycerol Biosynthesis TG(10:0/12:0/i-16:0) (SMP0108567); De Novo Triacylglycerol Biosynthesis TG(10:0/12:0/i-17:0) (SMP0108568); De Novo Triacylglycerol Biosynthesis TG(10:0/12:0/i-18:0) (SMP0108569); De Novo Triacylglycerol Biosynthesis TG(10:0/12:0/i-19:0) (SMP0108570); De Novo Triacylglycerol Biosynthesis TG(10:0/12:0/i-20:0) (SMP0108571); De Novo Triacylglycerol Biosynthesis TG(10:0/12:0/i-21:0) (SMP0108572); De Novo Triacylglycerol Biosynthesis TG(10:0/12:0/i-22:0) (SMP0108573); De Novo Triacylglycerol Biosynthesis TG(10:0/12:0/i-24:0) (SMP0108574); De Novo Triacylglycerol Biosynthesis TG(10:0/13:0/13:0) (SMP0108460); De Novo Triacylglycerol Biosynthesis TG(10:0/13:0/15:0) (SMP0108469); De Novo Triacylglycerol Biosynthesis TG(10:0/13:0/16:0) (SMP0108463); De Novo Triacylglycerol Biosynthesis TG(10:0/13:0/8:0) (SMP0108451); De Novo Triacylglycerol Biosynthesis TG(10:0/13:0/a-13:0) (SMP0108575); De Novo Triacylglycerol Biosynthesis TG(10:0/13:0/a-15:0) (SMP0108576); De Novo Triacylglycerol Biosynthesis TG(10:0/13:0/a-17:0) (SMP0108577); De Novo Triacylglycerol Biosynthesis TG(10:0/13:0/a-21:0) (SMP0108578); De Novo Triacylglycerol Biosynthesis TG(10:0/13:0/a-25:0) (SMP0108579); De Novo Triacylglycerol Biosynthesis TG(10:0/13:0/i-12:0) (SMP0108580); De Novo Triacylglycerol Biosynthesis TG(10:0/13:0/i-13:0) (SMP0108581); De Novo Triacylglycerol Biosynthesis TG(10:0/13:0/i-14:0) (SMP0108582); De Novo Triacylglycerol Biosynthesis TG(10:0/13:0/i-15:0) (SMP0108583); De Novo Triacylglycerol Biosynthesis TG(10:0/13:0/i-16:0) (SMP0108584); De Novo Triacylglycerol Biosynthesis TG(10:0/13:0/i-17:0) (SMP0108585); De Novo Triacylglycerol Biosynthesis TG(10:0/13:0/i-18:0) (SMP0108586); De Novo Triacylglycerol Biosynthesis TG(10:0/13:0/i-19:0) (SMP0108587); De Novo Triacylglycerol Biosynthesis TG(10:0/13:0/i-20:0) (SMP0108588); De Novo Triacylglycerol Biosynthesis TG(10:0/13:0/i-21:0) (SMP0108589); De Novo Triacylglycerol Biosynthesis TG(10:0/13:0/i-22:0) (SMP0108590); De Novo Triacylglycerol Biosynthesis TG(10:0/13:0/i-24:0) (SMP0108591); De Novo Triacylglycerol Biosynthesis TG(10:0/14:0/13:0) (SMP0108534); De Novo Triacylglycerol Biosynthesis TG(10:0/14:0/14:0) (SMP0108525); De Novo Triacylglycerol Biosynthesis TG(10:0/14:0/15:0) (SMP0108522); De Novo Triacylglycerol Biosynthesis TG(10:0/14:0/17:0) (SMP0108488); De Novo Triacylglycerol Biosynthesis TG(10:0/14:0/18:0) (SMP0108489); De Novo Triacylglycerol Biosynthesis TG(10:0/14:0/19:0) (SMP0108447); De Novo Triacylglycerol Biosynthesis TG(10:0/14:0/a-13:0) (SMP0108592); De Novo Triacylglycerol Biosynthesis TG(10:0/14:0/a-15:0) (SMP0108593); De Novo Triacylglycerol Biosynthesis TG(10:0/14:0/a-17:0) (SMP0108594); De Novo Triacylglycerol Biosynthesis TG(10:0/14:0/a-21:0) (SMP0108595); De Novo Triacylglycerol Biosynthesis TG(10:0/14:0/a-25:0) (SMP0108596); De Novo Triacylglycerol Biosynthesis TG(10:0/14:0/i-12:0) (SMP0108597); De Novo Triacylglycerol Biosynthesis TG(10:0/14:0/i-13:0) (SMP0108598); De Novo Triacylglycerol Biosynthesis TG(10:0/14:0/i-14:0) (SMP0108599); De Novo Triacylglycerol Biosynthesis TG(10:0/14:0/i-15:0) (SMP0108600); De Novo Triacylglycerol Biosynthesis TG(10:0/14:0/i-16:0) (SMP0108601); De Novo Triacylglycerol Biosynthesis TG(10:0/14:0/i-17:0) (SMP0108602); De Novo Triacylglycerol Biosynthesis TG(10:0/14:0/i-18:0) (SMP0108603); De Novo Triacylglycerol Biosynthesis TG(10:0/14:0/i-19:0) (SMP0108604); De Novo Triacylglycerol Biosynthesis TG(10:0/14:0/i-20:0) (SMP0108605); De Novo Triacylglycerol Biosynthesis TG(10:0/14:0/i-21:0) (SMP0108606); De Novo Triacylglycerol Biosynthesis TG(10:0/14:0/i-22:0) (SMP0108607); De Novo Triacylglycerol Biosynthesis TG(10:0/14:0/i-24:0) (SMP0108608); De Novo Triacylglycerol Biosynthesis TG(10:0/15:0/15:0) (SMP0108476); De Novo Triacylglycerol Biosynthesis TG(10:0/15:0/17:0) (SMP0108461); De Novo Triacylglycerol Biosynthesis TG(10:0/15:0/18:0) (SMP0108523); De Novo Triacylglycerol Biosynthesis TG(10:0/15:0/8:0) (SMP0108494); De Novo Triacylglycerol Biosynthesis TG(10:0/15:0/a-13:0) (SMP0108609); De Novo Triacylglycerol Biosynthesis TG(10:0/15:0/a-15:0) (SMP0108610); De Novo Triacylglycerol Biosynthesis TG(10:0/15:0/a-17:0) (SMP0108611); De Novo Triacylglycerol Biosynthesis TG(10:0/15:0/a-21:0) (SMP0108612); De Novo Triacylglycerol Biosynthesis TG(10:0/15:0/a-25:0) (SMP0108613); De Novo Triacylglycerol Biosynthesis TG(10:0/15:0/i-12:0) (SMP0108614); De Novo Triacylglycerol Biosynthesis TG(10:0/15:0/i-13:0) (SMP0108615); De Novo Triacylglycerol Biosynthesis TG(10:0/15:0/i-14:0) (SMP0108616); De Novo Triacylglycerol Biosynthesis TG(10:0/15:0/i-15:0) (SMP0108617); De Novo Triacylglycerol Biosynthesis TG(10:0/15:0/i-16:0) (SMP0108618); De Novo Triacylglycerol Biosynthesis TG(10:0/15:0/i-17:0) (SMP0108619); De Novo Triacylglycerol Biosynthesis TG(10:0/15:0/i-18:0) (SMP0108620); De Novo Triacylglycerol Biosynthesis TG(10:0/15:0/i-19:0) (SMP0108621); De Novo Triacylglycerol Biosynthesis TG(10:0/15:0/i-20:0) (SMP0108622); De Novo Triacylglycerol Biosynthesis TG(10:0/15:0/i-21:0) (SMP0108623); De Novo Triacylglycerol Biosynthesis TG(10:0/15:0/i-22:0) (SMP0108624); De Novo Triacylglycerol Biosynthesis TG(10:0/15:0/i-24:0) (SMP0108625); De Novo Triacylglycerol Biosynthesis TG(10:0/16:0/12:0) (SMP0108479); De Novo Triacylglycerol Biosynthesis TG(10:0/16:0/14:0) (SMP0108468); De Novo Triacylglycerol Biosynthesis TG(10:0/16:0/15:0) (SMP0108507); De Novo Triacylglycerol Biosynthesis TG(10:0/16:0/16:0) (SMP0108467); De Novo Triacylglycerol Biosynthesis TG(10:0/16:0/17:0) (SMP0108458); De Novo Triacylglycerol Biosynthesis TG(10:0/16:0/18:0) (SMP0108518); De Novo Triacylglycerol Biosynthesis TG(10:0/16:0/8:0) (SMP0108504); De Novo Triacylglycerol Biosynthesis TG(10:0/16:0/a-13:0) (SMP0108626); De Novo Triacylglycerol Biosynthesis TG(10:0/16:0/a-15:0) (SMP0108627); De Novo Triacylglycerol Biosynthesis TG(10:0/16:0/a-17:0) (SMP0108628); De Novo Triacylglycerol Biosynthesis TG(10:0/16:0/a-21:0) (SMP0108629); De Novo Triacylglycerol Biosynthesis TG(10:0/16:0/a-25:0) (SMP0108630); De Novo Triacylglycerol Biosynthesis TG(10:0/16:0/i-12:0) (SMP0108631); De Novo Triacylglycerol Biosynthesis TG(10:0/16:0/i-13:0) (SMP0108632); De Novo Triacylglycerol Biosynthesis TG(10:0/16:0/i-14:0) (SMP0108633); De Novo Triacylglycerol Biosynthesis TG(10:0/16:0/i-15:0) (SMP0108634); De Novo Triacylglycerol Biosynthesis TG(10:0/16:0/i-16:0) (SMP0108635); De Novo Triacylglycerol Biosynthesis TG(10:0/16:0/i-17:0) (SMP0108636); De Novo Triacylglycerol Biosynthesis TG(10:0/16:0/i-18:0) (SMP0108637); De Novo Triacylglycerol Biosynthesis TG(10:0/16:0/i-19:0) (SMP0108638); De Novo Triacylglycerol Biosynthesis TG(10:0/16:0/i-20:0) (SMP0108639); De Novo Triacylglycerol Biosynthesis TG(10:0/16:0/i-21:0) (SMP0108640); De Novo Triacylglycerol Biosynthesis TG(10:0/16:0/i-22:0) (SMP0108641); De Novo Triacylglycerol Biosynthesis TG(10:0/16:0/i-24:0) (SMP0108642); De Novo Triacylglycerol Biosynthesis TG(10:0/17:0/12:0) (SMP0108465); De Novo Triacylglycerol Biosynthesis TG(10:0/17:0/13:0) (SMP0108456); De Novo Triacylglycerol Biosynthesis TG(10:0/17:0/17:0) (SMP0108506); De Novo Triacylglycerol Biosynthesis TG(10:0/17:0/a-13:0) (SMP0108643); De Novo Triacylglycerol Biosynthesis TG(10:0/17:0/a-15:0) (SMP0108644); De Novo Triacylglycerol Biosynthesis TG(10:0/17:0/a-17:0) (SMP0108645); De Novo Triacylglycerol Biosynthesis TG(10:0/17:0/a-21:0) (SMP0108646); De Novo Triacylglycerol Biosynthesis TG(10:0/17:0/a-25:0) (SMP0108647); De Novo Triacylglycerol Biosynthesis TG(10:0/17:0/i-12:0) (SMP0108648); De Novo Triacylglycerol Biosynthesis TG(10:0/17:0/i-13:0) (SMP0108649); De Novo Triacylglycerol Biosynthesis TG(10:0/17:0/i-14:0) (SMP0108650); De Novo Triacylglycerol Biosynthesis TG(10:0/17:0/i-15:0) (SMP0108651); De Novo Triacylglycerol Biosynthesis TG(10:0/17:0/i-16:0) (SMP0108652); De Novo Triacylglycerol Biosynthesis TG(10:0/17:0/i-17:0) (SMP0108653); De Novo Triacylglycerol Biosynthesis TG(10:0/17:0/i-18:0) (SMP0108654); De Novo Triacylglycerol Biosynthesis TG(10:0/17:0/i-19:0) (SMP0108655); De Novo Triacylglycerol Biosynthesis TG(10:0/17:0/i-20:0) (SMP0108656); De Novo Triacylglycerol Biosynthesis TG(10:0/17:0/i-21:0) (SMP0108657); De Novo Triacylglycerol Biosynthesis TG(10:0/17:0/i-22:0) (SMP0108658); De Novo Triacylglycerol Biosynthesis TG(10:0/17:0/i-24:0) (SMP0108659); De Novo Triacylglycerol Biosynthesis TG(10:0/18:0/12:0) (SMP0108495); De Novo Triacylglycerol Biosynthesis TG(10:0/18:0/13:0) (SMP0108492); De Novo Triacylglycerol Biosynthesis TG(10:0/18:0/17:0) (SMP0108452); De Novo Triacylglycerol Biosynthesis TG(10:0/18:0/18:0) (SMP0108448); De Novo Triacylglycerol Biosynthesis TG(10:0/18:0/19:0) (SMP0108503); De Novo Triacylglycerol Biosynthesis TG(10:0/18:0/8:0) (SMP0108466); De Novo Triacylglycerol Biosynthesis TG(10:0/18:0/a-13:0) (SMP0108660); De Novo Triacylglycerol Biosynthesis TG(10:0/18:0/a-15:0) (SMP0108661); De Novo Triacylglycerol Biosynthesis TG(10:0/18:0/a-17:0) (SMP0108662); De Novo Triacylglycerol Biosynthesis TG(10:0/18:0/a-21:0) (SMP0108663); De Novo Triacylglycerol Biosynthesis TG(10:0/18:0/a-25:0) (SMP0108664); De Novo Triacylglycerol Biosynthesis TG(10:0/18:0/i-12:0) (SMP0108665); De Novo Triacylglycerol Biosynthesis TG(10:0/18:0/i-13:0) (SMP0108666); De Novo Triacylglycerol Biosynthesis TG(10:0/18:0/i-14:0) (SMP0108667); De Novo Triacylglycerol Biosynthesis TG(10:0/18:0/i-15:0) (SMP0108668); De Novo Triacylglycerol Biosynthesis TG(10:0/18:0/i-16:0) (SMP0108669); De Novo Triacylglycerol Biosynthesis TG(10:0/18:0/i-17:0) (SMP0108670); De Novo Triacylglycerol Biosynthesis TG(10:0/18:0/i-18:0) (SMP0108671); De Novo Triacylglycerol Biosynthesis TG(10:0/18:0/i-19:0) (SMP0108672); De Novo Triacylglycerol Biosynthesis TG(10:0/18:0/i-20:0) (SMP0108673); De Novo Triacylglycerol Biosynthesis TG(10:0/18:0/i-21:0) (SMP0108674); De Novo Triacylglycerol Biosynthesis TG(10:0/18:0/i-22:0) (SMP0108675); De Novo Triacylglycerol Biosynthesis TG(10:0/18:0/i-24:0) (SMP0108676); De Novo Triacylglycerol Biosynthesis TG(10:0/19:0/12:0) (SMP0108511); De Novo Triacylglycerol Biosynthesis TG(10:0/19:0/13:0) (SMP0108473); De Novo Triacylglycerol Biosynthesis TG(10:0/19:0/15:0) (SMP0108533); De Novo Triacylglycerol Biosynthesis TG(10:0/19:0/16:0) (SMP0108496); De Novo Triacylglycerol Biosynthesis TG(10:0/19:0/17:0) (SMP0108521); De Novo Triacylglycerol Biosynthesis TG(10:0/19:0/19:0) (SMP0108514); De Novo Triacylglycerol Biosynthesis TG(10:0/19:0/a-13:0) (SMP0108677); De Novo Triacylglycerol Biosynthesis TG(10:0/19:0/a-15:0) (SMP0108678); De Novo Triacylglycerol Biosynthesis TG(10:0/19:0/a-17:0) (SMP0108679); De Novo Triacylglycerol Biosynthesis TG(10:0/19:0/a-21:0) (SMP0108680); De Novo Triacylglycerol Biosynthesis TG(10:0/19:0/a-25:0) (SMP0108681); De Novo Triacylglycerol Biosynthesis TG(10:0/19:0/i-12:0) (SMP0108682); De Novo Triacylglycerol Biosynthesis TG(10:0/19:0/i-13:0) (SMP0108683); De Novo Triacylglycerol Biosynthesis TG(10:0/19:0/i-14:0) (SMP0108684); De Novo Triacylglycerol Biosynthesis TG(10:0/19:0/i-15:0) (SMP0108685); De Novo Triacylglycerol Biosynthesis TG(10:0/19:0/i-16:0) (SMP0108686); De Novo Triacylglycerol Biosynthesis TG(10:0/19:0/i-17:0) (SMP0108687); De Novo Triacylglycerol Biosynthesis TG(10:0/19:0/i-18:0) (SMP0108688); De Novo Triacylglycerol Biosynthesis TG(10:0/19:0/i-19:0) (SMP0108689); De Novo Triacylglycerol Biosynthesis TG(10:0/19:0/i-20:0) (SMP0108690); De Novo Triacylglycerol Biosynthesis TG(10:0/19:0/i-21:0) (SMP0108691); De Novo Triacylglycerol Biosynthesis TG(10:0/19:0/i-22:0) (SMP0108692); De Novo Triacylglycerol Biosynthesis TG(10:0/19:0/i-24:0) (SMP0108693); De Novo Triacylglycerol Biosynthesis TG(10:0/20:0/a-13:0) (SMP0108694); De Novo Triacylglycerol Biosynthesis TG(10:0/20:0/a-15:0) (SMP0108695); De Novo Triacylglycerol Biosynthesis TG(10:0/20:0/a-17:0) (SMP0108696); De Novo Triacylglycerol Biosynthesis TG(10:0/20:0/a-21:0) (SMP0108697); De Novo Triacylglycerol Biosynthesis TG(10:0/20:0/a-25:0) (SMP0108698); De Novo Triacylglycerol Biosynthesis TG(10:0/20:0/i-12:0) (SMP0108699); De Novo Triacylglycerol Biosynthesis TG(10:0/20:0/i-13:0) (SMP0108700); De Novo Triacylglycerol Biosynthesis TG(10:0/20:0/i-14:0) (SMP0108701); De Novo Triacylglycerol Biosynthesis TG(10:0/20:0/i-15:0) (SMP0108702); De Novo Triacylglycerol Biosynthesis TG(10:0/20:0/i-16:0) (SMP0108703); De Novo Triacylglycerol Biosynthesis TG(10:0/20:0/i-17:0) (SMP0108704); De Novo Triacylglycerol Biosynthesis TG(10:0/20:0/i-18:0) (SMP0108705); De Novo Triacylglycerol Biosynthesis TG(10:0/20:0/i-19:0) (SMP0108706); De Novo Triacylglycerol Biosynthesis TG(10:0/20:0/i-20:0) (SMP0108707); De Novo Triacylglycerol Biosynthesis TG(10:0/20:0/i-21:0) (SMP0108708); De Novo Triacylglycerol Biosynthesis TG(10:0/20:0/i-22:0) (SMP0108709); De Novo Triacylglycerol Biosynthesis TG(10:0/20:0/i-24:0) (SMP0108710); De Novo Triacylglycerol Biosynthesis TG(10:0/21:0/a-13:0) (SMP0108711); De Novo Triacylglycerol Biosynthesis TG(10:0/21:0/a-15:0) (SMP0108712); De Novo Triacylglycerol Biosynthesis TG(10:0/21:0/a-17:0) (SMP0108713); De Novo Triacylglycerol Biosynthesis TG(10:0/21:0/a-21:0) (SMP0108714); De Novo Triacylglycerol Biosynthesis TG(10:0/21:0/a-25:0) (SMP0108715); De Novo Triacylglycerol Biosynthesis TG(10:0/21:0/i-12:0) (SMP0108716); De Novo Triacylglycerol Biosynthesis TG(10:0/21:0/i-13:0) (SMP0108717); De Novo Triacylglycerol Biosynthesis TG(10:0/21:0/i-14:0) (SMP0108718); De Novo Triacylglycerol Biosynthesis TG(10:0/21:0/i-15:0) (SMP0108719); De Novo Triacylglycerol Biosynthesis TG(10:0/21:0/i-16:0) (SMP0108720); De Novo Triacylglycerol Biosynthesis TG(10:0/21:0/i-17:0) (SMP0108721); De Novo Triacylglycerol Biosynthesis TG(10:0/21:0/i-18:0) (SMP0108722); De Novo Triacylglycerol Biosynthesis TG(10:0/21:0/i-19:0) (SMP0108723); De Novo Triacylglycerol Biosynthesis TG(10:0/21:0/i-20:0) (SMP0108724); De Novo Triacylglycerol Biosynthesis TG(10:0/21:0/i-21:0) (SMP0108725); De Novo Triacylglycerol Biosynthesis TG(10:0/21:0/i-22:0) (SMP0108726); De Novo Triacylglycerol Biosynthesis TG(10:0/21:0/i-24:0) (SMP0108727); De Novo Triacylglycerol Biosynthesis TG(10:0/22:0/a-13:0) (SMP0108728); De Novo Triacylglycerol Biosynthesis TG(10:0/22:0/a-15:0) (SMP0108729); De Novo Triacylglycerol Biosynthesis TG(10:0/22:0/a-17:0) (SMP0108730); De Novo Triacylglycerol Biosynthesis TG(10:0/22:0/a-21:0) (SMP0108731)